AT3G07340 regulon
Arabidopsis thaliana, AGRIS AtRegNet

Regulator gene: basic helix-loop-helix (bHLH) DNA-binding superfamily protein

Targets (1):
- CYP98A3 (AT2G40890), cytochrome P450, family 98, subfamily A, polypeptide 3: direct, PMID 25533953
